EC 3.4.21.113: pestivirus NS3 polyprotein peptidase

Reaction catalysed:
- Leu is conserved at position P1 for all four cleavage sites. Alanine is found at position P1' of the NS4A-NS4B cleavage site, whereas serine is found at position P1' of the NS3-NS4A, NS4B-NS5A and NS5A-NS5B cleavage sites
Other names: BDV NS3 endopeptidase; border disease virus NS3 endopeptidase; bovine viral diarrhea virus NS3 endopeptidase; BVDV NS3 endopeptidase; classical swine fever virus NS3 endopeptidase; CSFV NS3 endopeptidase
Comments:
- The polyprotein of noncytopathogenic pestiviruses is cleaved co- and post-translationally into at least 11 proteins (N(pro), C, E(rns), E1, E2, p7, NS2-3, NS4A, NS4B, NS5A, and NS5B).
- The genomes of cytopathogenic pestivirus strains express at least one additional protein, called NS3 (p80).
- This enzyme, which resides in the N-terminal region of NS3 (non-structural protein 3), is essential for generation of its own C-terminus and for processing of the downstream cleavage sites, leading to the release of the pestivirus non-structural proteins NS4A, NS4B, NS5A and NS5B.
- Belongs to peptidase family S31.
Class: Hydrolases (EC 3.-.-.-) > Acting on peptide bonds (peptidases) (EC 3.4.-.-) > Serine endopeptidases (EC 3.4.21.-)

Swiss-Prot proteins (5 in 5 organisms):
- Bovine viral diarrhea virus (isolate NADL) (BVDV) (Mucosal disease virus): P19711
- Bovine viral diarrhea virus (strain CP7) (BVDV) (Mucosal disease virus): Q96662
- Bovine viral diarrhea virus (strain SD-1) (BVDV) (Mucosal disease virus): Q01499
- Classical swine fever virus (strain Alfort/Tuebingen) (CSFV) (Hog cholera virus): P19712
- Classical swine fever virus (strain Brescia) (CSFV) (Hog cholera virus): P21530
